Organism: Arabidopsis thaliana
Source: AGRIS AtRegNet

Repressed targets (3):
- AT4G33870, Peroxidase superfamily protein: direct, Mele et al. 2003, PMID 12923061
- AT3G62000, S-adenosyl-L-methionine-dependent methyltransferases superfamily protein: direct, Mele et al. 2003, PMID 12923061
- AT1G77530, O-methyltransferase family protein: direct, Mele et al. 2003, PMID 12923061

Regulon: KNAT1 regulon
Regulator gene: AT4G08150, homeobox knotted-like protein
